# C8x-C8y:*-N1a:C8x+C8y-C8x+C8y
KEGG reaction class RC01838 (atom-type changes at the reaction centre, the different atoms and the matched atoms)

Substrate-product pairs:
Benzoyl-CoA / Anthraniloyl-CoA

Reactions:
Anthraniloyl-CoA + 2 H+ <=> Benzoyl-CoA + Ammonia (R05585)

Pathways:
Aminobenzoate degradation (rn00627)
Microbial metabolism in diverse environments (rn01120)
